# Testosterone
Organism: Homo sapiens

Receptors in cell-cell communication lists:
- AR (Androgen receptor): listed by MEBOCOST, MetaLinksDB; metabolite nuclear receptor; metabolite activation; metabolite binding; score 999; metabolite inhibition
- ABCG2 (Broad substrate specificity ATP-binding cassette transporter ABCG2): listed by MetaLinksDB; metabolite inhibition; score 700
- ESR1 (Estrogen receptor): listed by MetaLinksDB; metabolite binding; score 987; metabolite inhibition; metabolite activation
- ESR2 (Estrogen receptor beta): listed by MetaLinksDB; metabolite binding; score 947; metabolite activation
- ESRRA (Steroid hormone receptor ERR1): listed by MetaLinksDB; metabolite binding; score 369
- ESRRB (Steroid hormone receptor ERR2): listed by MetaLinksDB; metabolite binding; score 369
- ESRRG (Estrogen-related receptor gamma): listed by MetaLinksDB; metabolite binding; score 369
- GPRC6A (G protein-coupled receptor family C group 6 member A): listed by MEBOCOST; metabolite receptor; PMID 26785252, 29468843, 24032653, 24998176, 22374969, 24193547, 25093461, 27673554, 33474566, 28180060, 26440882, 31558901
- NR0B1 (Nuclear receptor subfamily 0 group B member 1): listed by MetaLinksDB; metabolite binding; score 634
- NR0B2 (Nuclear receptor subfamily 0 group B member 2): listed by MetaLinksDB; metabolite binding; score 417
- NR1H2 (Oxysterols receptor LXR-beta): listed by MetaLinksDB; metabolite binding; score 424
- NR1H3 (Oxysterols receptor LXR-alpha): listed by MetaLinksDB; metabolite binding; score 423
- NR1H4 (Bile acid receptor): listed by MetaLinksDB; metabolite binding; score 369
- NR1I2 (Nuclear receptor subfamily 1 group I member 2): listed by MetaLinksDB; metabolite binding; score 465
- NR1I3 (Nuclear receptor subfamily 1 group I member 3): listed by MetaLinksDB; metabolite binding; score 779; metabolite activation
- NR2C1 (Nuclear receptor subfamily 2 group C member 1): listed by MetaLinksDB; metabolite binding; score 369
- NR2C2 (Nuclear receptor subfamily 2 group C member 2): listed by MetaLinksDB; metabolite binding; score 369
- NR2E1 (Nuclear receptor subfamily 2 group E member 1): listed by MetaLinksDB; metabolite binding; score 443
- NR2F1 (COUP transcription factor 1): listed by MetaLinksDB; metabolite binding; score 420
- NR2F2 (COUP transcription factor 2): listed by MetaLinksDB; metabolite binding; score 369
- NR2F6 (Nuclear receptor subfamily 2 group F member 6): listed by MetaLinksDB; metabolite binding; score 446
- NR3C1 (Glucocorticoid receptor): listed by MetaLinksDB; metabolite binding; score 968; metabolite activation
- NR3C2 (Mineralocorticoid receptor): listed by MetaLinksDB; metabolite binding; score 442
- NR6A1 (Nuclear receptor subfamily 6 group A member 1): listed by MetaLinksDB; metabolite binding; score 369
- PGR (Progesterone receptor): listed by MetaLinksDB; metabolite binding; score 673
- PPARD (Peroxisome proliferator-activated receptor delta): listed by MetaLinksDB; metabolite binding; score 369
- PPARG (Peroxisome proliferator-activated receptor gamma): listed by MetaLinksDB; metabolite binding; score 573
- RARA (Retinoic acid receptor alpha): listed by MetaLinksDB; metabolite binding; score 369
- RARB (Retinoic acid receptor beta): listed by MetaLinksDB; metabolite binding; score 369
- RARG (Retinoic acid receptor gamma): listed by MetaLinksDB; metabolite binding; score 369
- RXRA (Retinoic acid receptor RXR-alpha): listed by MetaLinksDB; metabolite binding; score 369
- RXRB (Retinoic acid receptor RXR-beta): listed by MetaLinksDB; metabolite binding; score 369
- RXRG (Retinoic acid receptor RXR-gamma): listed by MetaLinksDB; metabolite binding; score 415
- THRA (Thyroid hormone receptor alpha): listed by MetaLinksDB; metabolite binding; score 415
- THRB (Thyroid hormone receptor beta): listed by MetaLinksDB; metabolite binding; score 433
- VDR (Vitamin D3 receptor): listed by MetaLinksDB; metabolite binding; score 458